Reaction catalysed:
- [amino-group carrier protein]-C-terminal-gamma-(L-ornithyl)-L-glutamate + H2O = [amino-group carrier protein]-C-terminal-L-glutamate + L-ornithine
Rhea reactions: [amino-group carrier protein]-C-terminal-gamma-(L-ornithyl)-L-glutamate + H2O = [amino-group carrier protein]-C-terminal-L-glutamate + L-ornithine (RHEA:52676)
Cofactors recorded on its proteins: Zn(2+) (15), Co(2+) (15)
Pathways recorded on its proteins:
- Amino-acid biosynthesis; L-lysine biosynthesis via AAA pathway; L-lysine from L-alpha-aminoadipate (Thermus route) (15)
- Amino-acid biosynthesis; L-arginine biosynthesis (15)

Swiss-Prot proteins (15 in 15 organisms):
- Aeropyrum pernix (strain ATCC 700893 / DSM 11879 / JCM 9820 / NBRC 100138 / K1): lysK (Q9YBY3)
- Pyrobaculum aerophilum (strain ATCC 51768 / DSM 7523 / JCM 9630 / CIP 104966 / NBRC 100827 / IM2): lysK (Q8ZUG2)
- Pyrococcus abyssi (strain GE5 / Orsay): lysK (Q9V1I3)
- Pyrococcus furiosus (strain ATCC 43587 / DSM 3638 / JCM 8422 / Vc1): lysK (Q8U0B3)
- Pyrococcus horikoshii (strain ATCC 700860 / DSM 12428 / JCM 9974 / NBRC 100139 / OT-3): lysK (O59402)
- Saccharolobus islandicus (strain L.S.2.15 / Lassen #1) (Sulfolobus islandicus): lysK (C3MJ44)
- Saccharolobus islandicus (strain M.14.25 / Kamchatka #1) (Sulfolobus islandicus): lysK (C3MYT6)
- Saccharolobus islandicus (strain M.16.27) (Sulfolobus islandicus): lysK (C3MZU1)
- Saccharolobus islandicus (strain M.16.4 / Kamchatka #3) (Sulfolobus islandicus): lysK (C4KJ24)
- Saccharolobus islandicus (strain Y.G.57.14 / Yellowstone #1) (Sulfolobus islandicus): lysK (C3N866)
- Saccharolobus islandicus (strain Y.N.15.51 / Yellowstone #2) (Sulfolobus islandicus): lysK (C3NF46)
- Saccharolobus solfataricus (strain ATCC 35092 / DSM 1617 / JCM 11322 / P2) (Sulfolobus solfataricus): lysK (Q980W5)
- Sulfolobus acidocaldarius (strain ATCC 33909 / DSM 639 / JCM 8929 / NBRC 15157 / NCIMB 11770): lysK (Q4JAP7)
- Sulfurisphaera tokodaii (strain DSM 16993 / JCM 10545 / NBRC 100140 / 7) (Sulfolobus tokodaii): lysK (Q976K1)
- Thermococcus kodakarensis (strain ATCC BAA-918 / JCM 12380 / KOD1) (Pyrococcus kodakaraensis (strain KOD1)): lysK (Q5JFW4)

This is EC 3.5.1.132, [amino group carrier protein]-ornithine hydrolase.
Class: Hydrolases (EC 3.-.-.-) > Acting on carbon-nitrogen bonds, other than peptide bonds (EC 3.5.-.-) > In linear amides (EC 3.5.1.-)
Comments:
- The enzyme participates in an L-arginine biosynthetic pathways in certain species of archaea and bacteria.
- In all cases known so far the enzyme also catalyzes the activity of EC 3.5.1.130.
